Pathway figure: Tgfbr2 cKO CD34+ SCC cells upregulate genes implicated in invasive human cancers
Paper: De-repression of the RAC activator ELMO1 in cancer stem cells drives progression of TGFβ-deficient squamous cell carcinoma from transition zones. Heather A McCauley, et al. eLife. 2017;6:e22914. PMC5319840, Figure 3—figure supplement 2
Text mining of the figure suggests these Homo sapiens genes: COL14A1, LRRC7, RECK, VIM, C6, RASSF2, WAS, FTH1, CORT, MMP9, FGL2, EVI2A, SPP1, TRA, SFRP2, NID2, NES, BGN, GSN, TNS1, DCN, IGHM, EPB41, SRGN, EDNRB, APOB, TPR, CCL2, LCP2, HLA-DRA, OGFR, ELN, CP, GAL, SLA, TGFB2, CFD, CD4, C4B, CFB

Caption: Using ToppCluster, the genes upregulated in CD34+ SCC cells were compared to previously published datasets and a network of genes shared between Tgfbr2 deficient transitional epithelial CD34+ SCC cells and aggressive human cancers was generated. Genes colored in yellow (invasion and metastasis) and blue (RAC/RHO/RAS pathway) correspond to the genes selected for qRT-PCR validation in .DOI: http://dx.doi.org/10.7554/eLife.22914.011
